The role of galectin-3 in inflammation is ambiguous
Galectin-3 Activation and Inhibition in Heart Failure and Cardiovascular Disease: An Update. Navin Suthahar, et al. Theranostics. 2018;8(3):593-609. PMC5771079, F3

The role of galectin-3 in inflammation is ambiguous. Some studies suggest that apoptosis of neutrophils and their clearance by macrophages is reduced in galectin-3 KO mouse models. However, further research needs to be conducted as increased intracellular galectin-3 levels are usually associated with cellular longevity. The role of galectin-3 in fibrosis is well-established, and increased galectin-3 levels contribute to (myo)fibroblast activation through a TGF-β independent pathway and also through a TGF-β dependent pathway. Syndecans also play an important role, especially by affecting profibrotic signalling in cardiac fibroblasts, and possibly also by interacting with galectin-3. Furthermore, galectin-3 can also affect the fibrotic pathway by inducing alternative (M2) activation in macrophages. KO: knockout; TGF-β: transforming growth factor β

Candidate Homo sapiens genes, from OCR of the figure and alias matching: TGFB2, TGFB3, TGFB1
